A KEGG ortholog group

## Pathways
  Autophagy - yeast (map04138)
  Endocytosis (map04144)
  IgSF CAM signaling (map04517)
  Cadherin signaling (map04519)
  Tight junction (map04530)
  Fc gamma R-mediated phagocytosis (map04666)
  Regulation of actin cytoskeleton (map04810)
  Bacterial invasion of epithelial cells (map05100)
  Pathogenic Escherichia coli infection (map05130)
  Shigellosis (map05131)
  Salmonella infection (map05132)
  Yersinia infection (map05135)

## Functional classification
  KEGG Orthology (KO) > Brite Hierarchies > Protein families: genetic information processing > Membrane trafficking
  KEGG Orthology (KO) > Brite Hierarchies > Protein families: signaling and cellular processes > Cytoskeleton proteins
  Membrane trafficking > Others > Actin-binding proteins > Arp2/3 complex
  Cytoskeleton proteins > Eukaryotic cytoskeleton proteins > Actin filaments / Microfilaments > Actin-binding proteins > Arp2/3 complex

The ortholog described above: actin related protein 2/3 complex, subunit 3
KEGG ortholog K05756
Symbol: ARPC3

## Genes in model organisms
  Homo sapiens (human): ARPC3
  Mus musculus (house mouse): Arpc3
  Drosophila melanogaster (fruit fly): Arpc3A, Arpc3B
  Caenorhabditis elegans (nematode): arx-5
  Saccharomyces cerevisiae (budding yeast): ARC18
  Arabidopsis thaliana (thale cress): ARPC3
  Rattus norvegicus (rat): Arpc3
  Danio rerio (zebrafish): arpc3
  Schizosaccharomyces pombe (fission yeast): arc3
  Oryza sativa japonica (Japanese rice): 4328824

## References
  Insall R et al. Dynamics of the Dictyostelium Arp2/3 complex in endocytosis, cytokinesis, and chemotaxis. Cell Motil Cytoskeleton 50:115-28 (2001) doi:10.1002/cm.10005
